SPMIP2
Organism: Homo sapiens
Identifier: Q96LM5
Protein name: Protein SPMIP2

Regulation collected from pathway and interaction resources:
- AR (Androgen receptor) regulates transcription of SPMIP2 [HTRIdb; PMID 20610535]
- FOXP3 (Forkhead box protein P3) regulates transcription of SPMIP2 [HTRIdb; PMID 20554955]